Pathway figure: Signaling mechanisms through the Janus kinase (JAK)/STAT pathway and action point of a JAK inhibitor tofacitinib
Paper: Current concepts in the management of rheumatoid arthritis. Yoshiya Tanaka. Korean J Intern Med. 2016 Mar;31(2):210-218. PMC4773729, F2
Possible Homo sapiens genes, matched automatically to the figure's text: TPO, EPO, JAK1, JAK3, JAK2, TYK2

Caption: Signaling mechanisms through the Janus kinase (JAK)/STAT pathway and action point of a JAK inhibitor tofacitinib. IL, interleukin; IFN, interferon; G-CSF, granulocyte colony stimulating factor; EPO, erythropoietin; TPO, thrombopoietin; GM-CSF, granulocyte-macrophage colonystimulating factor.
